Therapeutic mechanism and existing challenges of FMT
Decoding the gut microbiota-immune dialogue: from bidirectional axis to therapeutic applications. Yufang Liu, et al. J Nanobiotechnology. 2026;24(NA). PMC13200409, F6

The therapeutic mechanism and existing challenges of FMT. FMT reconstructs the gut microecology, regulates the microbiota composition, and activates immune-inflammatory pathways. Inulin intervention repairs the gut barrier by promoting cell proliferation and enchancing the utilization rate of SCFAs. Studies in RA mouse models have shown that FMT influences immunopathology by increasing gut permeability, upregulating ZO-1 expression, and promoting the differentiation of Th17 cells in the MLNs. In aging modes, FMT from young mice increases the abundance of Lachnospiraceae, modulates tryptophan metabolism, activates FoxO signaling, and reverses HSCs aging. FMT hold significant therapeutic potential for gut-related, autoimmune, and aging-associated diseases. However, challenges such as individual variability in response, immune rejection, donor stability, and long-term safety necessitate the development of standardized protocols. Created in https://BioRender.com
